A KEGG ortholog group

Pathways:
Nucleocytoplasmic transport (map03013)
Amyotrophic lateral sclerosis (map05014)

Diseases:
Infantile bilateral striatal necrosis (H01177)

Functional classification:
KEGG Orthology (KO) > Brite Hierarchies > Protein families: genetic information processing > Messenger RNA biogenesis
Messenger RNA biogenesis > Eukaryotic type > mRNA surveillance and transport factors > Transport factors > Nuclear pore complex

The ortholog described above: nuclear pore complex protein Nup62
KEGG ortholog K14306
Symbol: NUP62, NSP1

Genes in model organisms:
Homo sapiens (human): NUP62
Mus musculus (house mouse): Nup62
Drosophila melanogaster (fruit fly): Nup62
Caenorhabditis elegans (nematode): npp-11
Saccharomyces cerevisiae (budding yeast): NSP1
Arabidopsis thaliana (thale cress): EMB2766
Rattus norvegicus (rat): Nup62
Danio rerio (zebrafish): nup62l
Schizosaccharomyces pombe (fission yeast): nsp1
Oryza sativa japonica (Japanese rice): 4324750

Cross-references:
GO: 0005487 0017056 0030159
TC: 1.I.1.1

References:
Carmo-Fonseca M et al. Human nucleoporin p62 and the essential yeast nuclear pore protein NSP1 show sequence homology and a similar domain organization. Eur J Cell Biol 55:17-30 (1991) PMID:1915414
Guan T et al. Structural analysis of the p62 complex, an assembly of O-linked glycoproteins that localizes near the central gated channel of the nuclear pore complex. Mol Biol Cell 6:1591-603 (1995) PMID:8589458
Schlaich NL et al. In vitro reconstitution of a heterotrimeric nucleoporin complex consisting of recombinant Nsp1p, Nup49p, and Nup57p. Mol Biol Cell 8:33-46 (1997) PMID:9017593
